Reaction: (E)-hex-2-en-1-ol + NADP(+) = NADPH + hexanal
Not balanced or not checked.
Compounds:
- (E)-hex-2-en-1-ol (MNXM1107750; chebi:141205), C6H12O, charge 0, SMILES CCC/C=C/CO
- NADP(+) (MNXM5; chebi:58349), C21H25N7O17P3, charge -3, SMILES NC(=O)C1=CC=C[N+]([C@@H]2O[C@H](COP(=O)([O-])OP(=O)([O-])OC[C@H]3O[C@@H](N4C=NC5=C4N=CN=C5N)[C@H](OP(=O)([O-])[O-])[C@@H]3O)[C@@H](O)[C@H]2O)=C1
- NADPH (MNXM738702; chebi:57783), C21H26N7O17P3, charge -4, SMILES NC(=O)C1=CN([C@@H]2O[C@H](COP(=O)([O-])OP(=O)([O-])OC[C@H]3O[C@@H](N4C=NC5=C4N=CN=C5N)[C@H](OP(=O)([O-])[O-])[C@@H]3O)[C@@H](O)[C@H]2O)C=CC1
- hexanal (MNXM8718; chebi:88528), C6H12O, charge 0, SMILES CCCCCC=O

The same reaction in each source database:
- ModelSEED: NADP + H+ + trans-2-hexenol = NADPH + hexanal

Names: alcohol dehydrogenase [NAD(P)+]; ALCOHOL-DEHYDROGENASE-NADP+-RXN.c.metaexp.HEXANAL_NADP_NADPH_TRANS-2-HEXENOL; alcohol dehydrogenase [NAD(P)]; alcohol:NAD(P)+ oxidoreductase; aldehyde reductase (NADPH/NADH); retinal reductase; alcohol dehydrogenase [NAD(P)(+)]
EC numbers: 1.1.1.71 (alcohol dehydrogenase [NAD(P)(+)])
Source identifiers: ModelSEED rxn36322
MetaNetX MNXR181642
